Ligand: dsl-3
Organism: Caenorhabditis elegans

Receptors in cell-cell communication lists:
glp-1 (Protein glp-1): listed by Armingol 2022; Notch signaling; membrane-bound; DLL to Notch; literature supported
lin-12 (Protein lin-12): listed by Armingol 2022; Notch signaling; membrane-bound; DLL to Notch; literature supported